2-amino-9H-pyrido(2,3-b)indole
Homo sapiens, Comparative Toxicogenomics Database, MeSH C017822

2-amino-9H-pyrido(2,3-b)indole results in increased expression of mRNA:
- CYP1A1, CYP1A2 (PMID 27644595)

2-amino-9H-pyrido(2,3-b)indole results in decreased activity of protein:
- SLC22A2 (PMID 30189235)
- SLC22A8 (PMID 28629854)

2-amino-9H-pyrido(2,3-b)indole results in increased expression of protein:
- AHR (PMID 27644595)

2-amino-9H-pyrido(2,3-b)indole results in increased expression of protein modified form:
- H2AX (PMID 28160022)

Interactions in context:
- [CYP1A2 protein co-treated with NAT2 gene polymorphism] promotes the reaction [2-amino-9H-pyrido(2,3-b)indole binds to and results in increased mutagenesis of HPRT1 gene] (PMID 19243127)
- CYP1A2 protein results in increased metabolism of and results in increased activity of 2-amino-9H-pyrido(2,3-b)indole (PMID 1913651)
- CYP1A2 protein results in increased metabolism of and results in increased susceptibility to 2-amino-9H-pyrido(2,3-b)indole (PMID 28160022)
- [furafylline results in decreased activity of CYP1A2 protein] which results in decreased susceptibility to 2-amino-9H-pyrido(2,3-b)indole (PMID 23898916)
- NAT2 gene polymorphism affects the susceptibility to 2-amino-9H-pyrido(2,3-b)indole (PMID 19243127)
- NAT2 protein results in increased metabolism of and results in increased susceptibility to 2-amino-9H-pyrido(2,3-b)indole (PMID 28160022)
- 2-amino-9H-pyrido(2,3-b)indole inhibits the reaction [SLC22A2 protein results in increased import of 4-(4-(dimethylamino)styryl)-1-methylpyridinium iodide] (PMID 30189235)
- 2-amino-1-methyl-6-phenylimidazo(4,5-b)pyridine promotes the reaction [2-amino-9H-pyrido(2,3-b)indole inhibits the reaction [SLC22A8 protein results in increased import of 6-carboxyfluorescein]] (PMID 28629854)
- 2-amino-1-methyl-6-phenylimidazo(4,5-b)pyridine promotes the reaction [2-amino-9H-pyrido(2,3-b)indole results in decreased activity of SLC22A8 protein] (PMID 28629854)
- 2-amino-9H-pyrido(2,3-b)indole inhibits the reaction [SLC22A8 protein results in increased import of 6-carboxyfluorescein] (PMID 28629854)
- 2-amino-9H-pyrido(2,3-b)indole promotes the reaction [2-amino-1-methyl-6-phenylimidazo(4,5-b)pyridine inhibits the reaction [SLC22A8 protein results in increased import of 6-carboxyfluorescein]] (PMID 28629854)
- 2-amino-9H-pyrido(2,3-b)indole promotes the reaction [2-amino-1-methyl-6-phenylimidazo(4,5-b)pyridine results in decreased activity of SLC22A8 protein] (PMID 28629854)
- SULT1A1 protein results in increased metabolism of and results in increased susceptibility to 2-amino-9H-pyrido(2,3-b)indole (PMID 28160022)
